Organism: Escherichia coli
Category: Protein

## Description
The lysine carboxylase operon consists of cadB and cadA genes. This operon's transcription activation can be controlled by GadE-RcsB DNA binding transcriptional activator, GadX (GadX DNA-binding transcriptional dual regulator) , CadC (CadC DNA-binding transcriptional activator) or Lrp (Lrp transcriptional dual regulator) in unspecified binding site locations. This operon's transcription inactivation is controlled by H-NS (H-NS DNA-binding transcriptional dual regulator) binding to -32, -129, -175, -260 or -317 bp of the promoter site. This operon's transcription inactivation can also be controlled by ArcA-Phosphorylated DNA-binding transcriptional dual regulator binding to -179 bp of the promoter site.

## Steps
1. Aerobic respiration control protein ArcA (arcA) + ArcB (arcB) => Aerobic respiration control protein ArcA (arcA)

## Proteins
Aerobic respiration control sensor protein ArcB (arcB, P0AEC3); Aerobic respiration control protein ArcA (arcA, P0A9Q1)

Pathway: Operon: Lysine Decarboxylase Inactivation III (SMP0002269, PW002337)